tetradecanoyl-[acyl-carrier protein]:octadecanoyl-KDO2-lipid-IVA O-tetradecanoyltransferase
KEGG reaction R12194

Equation:
Tetradecanoyl-[acp] + Stearoyl-KDO2-lipid IVA <=> H. pylori KDO2-lipid A + Acyl-carrier protein

Compounds:
Acyl-carrier protein (C00229, HSR)
Tetradecanoyl-[acp] (C05761, C14H27OSR)
H. pylori KDO2-lipid A (C21988, C128H238N2O39P2)
Stearoyl-KDO2-lipid IVA (C21999, C114H212N2O38P2)

Substrate-product pairs:
H. pylori KDO2-lipid A / Stearoyl-KDO2-lipid IVA (RC00037)
Acyl-carrier protein / Tetradecanoyl-[acp] (RC00039)

Pathways:
Lipopolysaccharide biosynthesis (map00540)
Metabolic pathways (map01100)

Enzymes:
(EC 2.3.1.-)

Orthologs:
Kdo2-lipid IVA 3' secondary acyltransferase (lpxJ, K09778)
